MNXR195691: malonyl-CoA:cinnamoyl-CoA malonyltransferase (cyclizing)

Reaction: 3 malonyl-CoA + (E)-cinnamoyl-CoA + 3 H(+) = (E)-pinosylvin + 4 CO2 + 4 CoA
Mass and charge balanced.
Compounds:
- malonyl-CoA (MNXM1106093; chebi:57384), C24H33N7O19P3S, charge -5, SMILES CC(C)(COP(=O)([O-])OP(=O)([O-])OC[C@H]1O[C@@H](N2C=NC3=C2N=CN=C3N)[C@H](O)[C@@H]1OP(=O)([O-])[O-])[C@@H](O)C(=O)NCCC(=O)NCCSC(=O)CC(=O)[O-]
- (E)-cinnamoyl-CoA (MNXM1372622; chebi:57252), C30H38N7O17P3S, charge -4, SMILES CC(C)(COP(=O)([O-])OP(=O)([O-])OC[C@H]1O[C@@H](N2C=NC3=C2N=CN=C3N)[C@H](O)[C@@H]1OP(=O)([O-])[O-])[C@@H](O)C(=O)NCCC(=O)NCCSC(=O)/C=C/C1=CC=CC=C1
- H(+) (MNXM1; mnx:PROTON), H, charge 1, SMILES [H+]
- (E)-pinosylvin (MNXM1369402; chebi:17323), C14H12O2, charge 0, SMILES OC1=CC(O)=CC(/C=C/C2=CC=CC=C2)=C1
- CO2 (MNXM13; chebi:16526), CO2, charge 0, SMILES O=C=O
- CoA (MNXM727276; chebi:57287), C21H32N7O16P3S, charge -4, SMILES CC(C)(COP(=O)([O-])OP(=O)([O-])OC[C@H]1O[C@@H](N2C=NC3=C2N=CN=C3N)[C@H](O)[C@@H]1OP(=O)([O-])[O-])[C@@H](O)C(=O)NCCC(=O)NCCS
EC numbers: 2.3.1.146 (pinosylvin synthase)

The same reaction in each source database:
- KEGG R02505 (malonyl-CoA:cinnamoyl-CoA malonyltransferase (cyclizing)): 3 Malonyl-CoA + Cinnamoyl-CoA <=> 4 CoA + Pinosylvin + 4 CO2
- MetaCyc PINOSYLVIN-SYNTHASE-RXN: 3 malonyl-CoA + (E)-cinnamoyl-CoA + 3 H+ => 4 coenzyme A + pinosylvin + 4 CO2
- Rhea 12552: (E)-cinnamoyl-CoA + 3 malonyl-CoA + 3 H(+) = (E)-pinosylvin + 4 CO2 + 4 CoA
- ModelSEED rxn01814 (Malonyl-CoA:cinnamoyl-CoA malonyltransferase (cyclizing); R02505; malonyl-CoA:cinnamoyl-CoA malonyltransferase (cyclizing); pine stilbene synthase; pinosylvin synthase; stilbene synthase): 3 H+ + 3 Malonyl-CoA + Cinnamoyl-CoA = 4 CoA + 4 CO2 + Pinosylvin
